Rabeprazole Metabolism Pathway
Source: PathBank, through Pathway Commons. Organism: Homo sapiens.
Genes (0): 
Small molecules (2): dihydrogen; rabeprazole
These relations were computed from reaction records, so a cited paper may support only one of the underlying steps.

Network:
- dihydrogen reacts with rabeprazole.